Organism: Arabidopsis thaliana

Receptors in cell-cell communication lists:
- ABCB19 (ABC transporter B family member 19): listed by PlantPhoneDB; from STRING
- AT1G24140: listed by PlantPhoneDB; from STRING
- AT1G59970: listed by PlantPhoneDB; from STRING
- AT2G45040: listed by PlantPhoneDB; from STRING
- AT4G16640: listed by PlantPhoneDB; from STRING
- AT5G12110: listed by PlantPhoneDB; from plant.MAP
- CDC48: listed by PlantPhoneDB; from STRING
- DEK1 (Calpain-type cysteine protease DEK1): listed by PlantPhoneDB; from STRING
- GRF6 (14-3-3-like protein G-BOX factor 14 lambda): listed by PlantPhoneDB; from plant.MAP
- HEXO3 (Beta-hexosaminidase 3): listed by PlantPhoneDB; from STRING
- MMP: listed by PlantPhoneDB; from STRING
- RSR4: listed by PlantPhoneDB; from plant.MAP

Ligand: AtCDC48B